Hydroxyzine pamoate (JP19/USP)
KEGG drug D01096
Also called: Atarax-P (TN); Vistaril pamoate (TN)

Properties
  Formula: C23H16O6. C21H27ClN2O2
  Exact mass: 762.2708
  Mol weight: 763.27

Efficacy
  Antianxiety, Minor tranquilizer, H1 receptor antagonist

Diseases
  Atopic dermatitis
  Contact dermatitis

Targets
  HRH1

Pathways of the targets
  Calcium signaling pathway (hsa04020)
  Neuroactive ligand-receptor interaction (hsa04080)

Class
  Anti-allergic agent
  DG01557  Histamine receptor antagonist
  DG01482  Histamine receptor H1 antagonist
  Dermatological agent
  DG03243  Atopic dermatitis agent

Products
  HYDROXYZINE PAMOATE (A-S Medication Solutions), HYDROXYZINE PAMOATE (A-S Medication Solutions), HYDROXYZINE PAMOATE (A-S Medication Solutions), HYDROXYZINE PAMOATE (A-S Medication Solutions), HYDROXYZINE PAMOATE (A-S Medication Solutions), HYDROXYZINE PAMOATE (American Health Packaging), HYDROXYZINE PAMOATE (Amneal Pharmaceuticals of New York LLC), HYDROXYZINE PAMOATE (Aphena Pharma Solutions - Tennessee), HYDROXYZINE PAMOATE (Aphena Pharma Solutions - Tennessee), HYDROXYZINE PAMOATE (Aphena Pharma Solutions - Tennessee), HYDROXYZINE PAMOATE (Aphena Pharma Solutions - Tennessee), HYDROXYZINE PAMOATE (Asclemed USA), HYDROXYZINE PAMOATE (AvPAK), HYDROXYZINE PAMOATE (Bryant Ranch Prepack), HYDROXYZINE PAMOATE (Bryant Ranch Prepack), HYDROXYZINE PAMOATE (Bryant Ranch Prepack), HYDROXYZINE PAMOATE (Bryant Ranch Prepack), HYDROXYZINE PAMOATE (Bryant Ranch Prepack), HYDROXYZINE PAMOATE (Bryant Ranch Prepack), HYDROXYZINE PAMOATE (Bryant Ranch Prepack), HYDROXYZINE PAMOATE (Bryant Ranch Prepack), HYDROXYZINE PAMOATE (Bryant Ranch Prepack), HYDROXYZINE PAMOATE (Bryant Ranch Prepack), HYDROXYZINE PAMOATE (Bryant Ranch Prepack), HYDROXYZINE PAMOATE (Bryant Ranch Prepack), HYDROXYZINE PAMOATE (Bryant Ranch Prepack), HYDROXYZINE PAMOATE (Bryant Ranch Prepack), HYDROXYZINE PAMOATE (Cardinal Health 107), HYDROXYZINE PAMOATE (Chartwell RX), HYDROXYZINE PAMOATE (Coupler LLC), HYDROXYZINE PAMOATE (Coupler LLC), HYDROXYZINE PAMOATE (Denton Pharma), HYDROXYZINE PAMOATE (DirectRx), HYDROXYZINE PAMOATE (Direct_Rx), HYDROXYZINE PAMOATE (Direct_Rx), HYDROXYZINE PAMOATE (Direct_Rx), HYDROXYZINE PAMOATE (Golden State Medical Supply), HYDROXYZINE PAMOATE (Heritage Pharmaceuticals Inc. d/b/a Avet Pharmaceuticals), HYDROXYZINE PAMOATE (Major Pharmaceuticals), HYDROXYZINE PAMOATE (NCS HealthCare of KY), HYDROXYZINE PAMOATE (Northwind Health Company), HYDROXYZINE PAMOATE (Northwind Health Company), HYDROXYZINE PAMOATE (Northwind Health Company), HYDROXYZINE PAMOATE (NuCare Pharmaceutcals), HYDROXYZINE PAMOATE (NuCare Pharmaceuticals), HYDROXYZINE PAMOATE (NuCare Pharmaceuticals), HYDROXYZINE PAMOATE (NuCare Pharmaceuticals), HYDROXYZINE PAMOATE (NuCare Pharmaceuticals), HYDROXYZINE PAMOATE (NuCare Pharmaceuticals), HYDROXYZINE PAMOATE (PD-Rx Pharmaceuticals), HYDROXYZINE PAMOATE (PD-Rx Pharmaceuticals), HYDROXYZINE PAMOATE (Pharmasource Meds), HYDROXYZINE PAMOATE (Preferred Pharmaceuticals), HYDROXYZINE PAMOATE (Preferred Pharmaceuticals), HYDROXYZINE PAMOATE (Preferred Pharmaceuticals), HYDROXYZINE PAMOATE (Proficient Rx LP), HYDROXYZINE PAMOATE (Proficient Rx LP), HYDROXYZINE PAMOATE (Proficient Rx LP), HYDROXYZINE PAMOATE (Proficient Rx LP), HYDROXYZINE PAMOATE (Proficient Rx LP), HYDROXYZINE PAMOATE (REMEDYREPACK), HYDROXYZINE PAMOATE (REMEDYREPACK), HYDROXYZINE PAMOATE (REMEDYREPACK), HYDROXYZINE PAMOATE (REMEDYREPACK), HYDROXYZINE PAMOATE (REMEDYREPACK), HYDROXYZINE PAMOATE (RedPharm Drug), HYDROXYZINE PAMOATE (Sandoz), HYDROXYZINE PAMOATE (Teva Pharmaceuticals USA)

Classification
  Anatomical Therapeutic Chemical (ATC) classification > N NERVOUS SYSTEM > N05 PSYCHOLEPTICS > N05B ANXIOLYTICS > N05BB Diphenylmethane derivatives > N05BB01 Hydroxyzine
  USP drug classification > Anxiolytics > Anxiolytics, Other > Hydroxyzine
  USP drug classification > Respiratory Tract/Pulmonary Agents > Antihistamines > Histamine (H1) Receptor Antagonists, Sedating > Hydroxyzine
  Therapeutic category of drugs in Japan > 1  Agents affecting nervous system and sensory organs > 11  Agents affecting central nervous system > 117  Psychotropics > 1179  Others
  Drug groups > Anti-allergic agent > DG01557  Histamine receptor antagonist > DG01482  Histamine receptor H1 antagonist > DG00912  Hydroxyzine
  Drug groups > Dermatological agent > DG03243  Atopic dermatitis agent
  Drug classes > Anti-allergic agent > DG01482  Histamine receptor H1 antagonist
  Drug classes > Dermatological agent > DG03243  Atopic dermatitis agent
  Target-based classification of drugs > G Protein-coupled receptors > Rhodopsin family > Histamine > HRH1
  Drugs listed in the Japanese Pharmacopoeia > Chemicals

Comment
  In vitro studies suggested a role for CYP3A4 and CYP3A5 in the metabolism of Hydroxyzine.
  Therapeutic category: 1179
  ATC code: N05BB01
  Chemical structure group: DG00912
  Product (DG00912): D00672<JP/US> D01096<JP/US>

Cross-references
  CAS: 10246-75-0
  PubChem: 7848159
  ChEBI: 31680
  LigandBox: D01096
  J-GLOBAL: J244.763K J434.594K
